The Two-Partner Secretion (TPS) Family (TC 1.B.20)
==================================================

Transporter Classification Database family. Class 1: Channels/Pores; subclass 1.B: β-Barrel Porins. Superfamily: Outer Membrane Pore-forming Protein I (OMPP-I) Superfamily.

The first member of the TPS family to be characterized was the ShlB (HlyB) protein of Serratia marcescens which exports the ShlA hemolysin from the periplasm of the Gram-negative bacterial envelope into the external medium (Poole et al., 1988). ShlA reaches the periplasm by export from the cytoplasm via the general secretory pathway (GSP or IISP; TC #3.A.5). ShlB and some, but not all TPS homologues, include domains with both an outer membrane export channel and a 'hemolysin activator protein' which activates ShlA by derivatization with phosphatidyl ethanolamine (Hertle et al., 1997). Several ShlB homologues have been functionally characterized (Hirono et al, 1997; Jacob-Debuisson et al., 1997, Jacob-Debuisson et al., 2000; Palmer and Munson, 1995). The channel activities of some of these homologues have been demonstrated (Jacob-Debuisson et al., 1999; Kànninger et al., 1999), and topological features of these β-barrel porins have been studied (Guédin et al., 2000; Kànninger et al., 1999). Specificity for particiular protein substrates has been demonstrated (Jacob-Debuisson et al., 1997). One such protein, FhaC of B. pertussis, exhibits a surface exposed N-terminus and an odd number of β-strands with large surface loops and small periplasmic loops (Guédin et al., 2000; Kànninger et al., 1999; Méli et al., 2006).

Substrates of TPS family secretins include Ca+-independent cytolysins, an ion acquisition protein and several adhesins. The hallmarks of TPS systems are the presence of (1) an N-proximal module where specific secretion signals in the substrate protein are found, and (2) a β-barrel channel (TpsB) homologue (Jacob-Debuisson et al., 2000). Usually, the genes encoding these two proteins occur within an operon. While transport via the GSP occurs in the unfolded state, the substrate protein probably folds in the periplasm and on the periplasmic surface of the outer membrane before it is exported via the TPS porin (Jacob-Debuisson et al., 2000). Evidence for secretion-dependent folding of mature exoproteins has also been obtained (Mazar and Cotter, 2007).

FhaC of B. pertussis, the TpsB protein that transports the TpsA partner, FHA, exhibits a surface-exposed N-terminus and 16 β-strands with large surface loops and small periplasmic turns (Méli et al., 2006; Clantin et al., 2007). These features may be characteristic of the family. Surface exposed residues and pore formation in artificial membranes have been characterized with FhaC and the ShlB outer membrane porins. Méli et al. (2006) reported that FhaC (TpsB) exhibits ion channel properties, and mutants altered for FHA (TpsA) transport affected ion channel activity. The N-terminal 200 residues probably form a functionally distinct domain that modulates the pore properties and may participate in FHA recognition. The C-terminal two-thirds of TpsB forms the transmembrane channel-forming β-barrel domain. A C-proximal motif (the family signature sequence) appeared to be essential for pore formation (Méli et al., 2006). FHA moves through the periplasm in an extended conformation maintained by the DegP chaparone before it is exported and folds into a β-helical structure (Baud et al., 2009).

In Gram-negative bacteria and eukaryotic organelles, ß-barrel proteins of the outer membrane protein YaeT (TC#1.B.33) / two-partner secretion B (TC#1.B.20) (Omp85-TpsB) superfamily are essential components of protein transport machineries. The TpsB transporter, FhaC (TC# 1.B.20.2.1) mediates the secretion of Bordetella pertussis filamentous hemagglutinin (FHA). The 3.15 Å crystal structure of FhaC has been reported (Clantin et al., 2007). The transporter comprises a 16-stranded ß barrel that is occluded by an N-terminal {alpha} helix and an extracellular loop and a periplasmic module composed of two aligned polypeptide-transport–associated (POTRA) domains. Functional data reveal that FHA binds to the POTRA 1 domain via its N-terminal domain and likely translocates the adhesin-repeated motifs in an extended hairpin conformation, with folding occurring at the cell surface. General features of the mechanism are likely to apply throughout the superfamily.

Proteins showing large regions of sequence similarity to established members of the TPS family have been identified in Gram-positive bacteria, yeast, plants and animals. They clearly share homologous domains. In Gram-negative bacteria, the two-partner secretion (TPS) pathway is dedicated to the secretion of large, mostly virulence-related proteins. The secreted TpsA proteins carry a characteristic 250-residue-long N-terminal 'TPS domain' essential for secretion, while their TpsB transporters are pore-forming proteins that specifically recognize their respective TpsA partners and mediate their translocation across the outer membrane. Bordetella pertussis secretes its major adhesin filamentous haemagglutinin (FHA) via the TpsB transporter, FhaC (TC# 1.B.20.2.1). Specific interactions between an N-terminal fragment of FHA containing the TPS domain and FhaC occur (Hodak et al., 2006). FhaC recognizes only non-native conformations of the TPS domain, and in vivo, periplasmic FHA is not folded. Interaction determinants forming the secretion signal have been identified (Hodak et al., 2006). They are found far into the TPS domain and include both conserved and variable residues, which most likely explains the specificity of the TpsA-TpsB interaction. The N-terminal domain of FhaC is involved in the FHA-FhaC interaction, in agreement with its proposed function and periplasmic localization.

In Gram-negative bacteria, most surface-associated proteins are present as integral outer-membrane proteins. Exceptions include the Haemophilus influenzae HMW1 and HMW2 adhesins and a subset of other proteins secreted by the two-partner secretion system. HMW1 forms hair-like fibres on the bacterial surface and is usually present as pairs that appear to be joined together at one end. HMW1 is anchored to the multimeric HMW1B outer membrane translocator, resulting in a direct correlation between the level of surface-associated HMW1 and the quantity of HMW1B in the outer membrane. Anchoring of HMW1 requires the C-terminal 20 amino acids of the protein and is dependent upon disulphide bond formation between two conserved cysteine residues in this region (Buscher et al., 2006). The immediate C-terminus of HMW1 is inaccessible to surface labelling, suggesting that it remains buried in HMW1B. These observations may have broad relevance to many proteins secreted by the two-partner secretion system, especially given the conservation of C-terminal cysteine residues among surface-associated proteins in this family.

Bacterial contact-dependent growth inhibition (CDI) systems use a type Vb secretion mechanism to export large CdiA toxins across the outer membrane by dedicated outer membrane transporters called CdiB. Guerin et al. 2020 reported the first crystal structures of two CdiB transporters from Acinetobacter baumannii and E. coli. CdiB transporters adopt a TpsB fold, containing a 16-stranded transmembrane beta-barrel connected to two periplasmic domains. The lumen of the CdiB pore is occluded by an N-terminal alpha-helix and the conserved extracellular loop 6; these two elements adopt different conformations in the structures. A conserved DxxG motif is located on strand beta1 that connects loop 6 through different networks of interactions. Structural modifications of DxxG induce rearrangement of extracellular loops and alter interactions with the N-terminal alpha-helix, preparing the system for alpha-helix ejection. The barrel pore is probably primed for CdiA toxin secretion (Guerin et al. 2020).

Omp85 transporters and Two Partner Secretion (TPS) systems have a single conserved architecture, with POTRA domains that interact with substrate proteins, a 16-stranded transmembrane beta barrel, and an extracellular loop, L6, folded back in the barrel pore. Guérin et al. 2015 showed that the L6 loop of FhaC changes conformation and modulates channel opening. Those conformational changes involve breaking the conserved interaction between the tip of L6 and the inner beta-barrel wall. The membrane-proximal POTRA domain also exchanges between several conformations, and the binding of FHA displaces this equilibrium. There is dynamic, physical communication between the POTRA domains and L6 within the beta barrel (Guérin et al. 2015).

The transport reaction catalyzed by bacterial members of the TPS family is:

Partially folded protein (periplasm) → Folded protein (external milieu)